Reaction: UDP + a glucuronated glucosyluronate acceptor = UDP-alpha-D-glucuronate + a non-glucuronated glucosyluronate acceptor
Not balanced or not checked.
Compounds:
- UDP (MNXM1102128; chebi:58223), C9H11N2O12P2, charge -3, SMILES O=C1C=CN([C@@H]2O[C@H](COP(=O)([O-])OP(=O)([O-])[O-])[C@@H](O)[C@H]2O)C(=O)N1
- a glucuronated glucosyluronate acceptor (MNXM18150; metacycM:Glucuronosylated-Glucuronoside-Acceptors), C6H8O6*, charge -1, SMILES [*]C1O[C@H](C(=O)[O-])[C@@H](O)[C@H](O)[C@H]1O
- UDP-alpha-D-glucuronate (MNXM1104890; chebi:58052), C15H19N2O18P2, charge -3, SMILES O=C1C=CN([C@@H]2O[C@H](COP(=O)([O-])OP(=O)([O-])O[C@H]3O[C@H](C(=O)[O-])[C@@H](O)[C@H](O)[C@H]3O)[C@@H](O)[C@H]2O)C(=O)N1
- a non-glucuronated glucosyluronate acceptor (MNXM19924; metacycM:Non-Glucur-Glucuronoside-Acceptors), H4*, charge 0, SMILES [H][*]([H])([H])[H]

The same reaction in each source database:
- MetaCyc: UDP-alpha-D-glucuronate + a non-glucuronated glucosyluronate acceptor => a glucuronated glucosyluronate acceptor + UDP + H+
- ModelSEED: UDPglucuronate + Non-Glucur-Glucuronoside-Acceptors = UDP + Glucuronosylated-Glucuronoside-Acceptors

Names: 17beta-hydroxysteroid UDP-glucuronosyltransferase; 1-naphthol glucuronyltransferase; 1-naphthol-UDP-glucuronosyltransferase; 17-OH steroid UDPGT; 3-OH androgenic UDPGT; 3alpha-hydroxysteroid UDP-glucuronosyltransferase; 4-hydroxybiphenyl UDP-glucuronosyltransferase; 4-methylumbelliferone UDP-glucuronosyltransferase; 4-nitrophenol UDP-glucuronyltransferase; 4-nitrophenol UDPGT; GT; PNP-UDPGT; UDP glucuronate-estradiol-glucuronosyltransferase; UDP glucuronate-estriol glucuronosyltransferase; UDP glucuronic acid transferase; UDP glucuronosyltransferase; UDP glucuronyltransferase; UDP-GLUCURONOSYLTRANSFERASE-RXN.c; UDP-glucuronate beta-D-glucuronosyltransferase (acceptor-unspecific); UDP-glucuronate-4-hydroxybiphenyl glucuronosyltransferase; UDP-glucuronate-bilirubin glucuronyltransferase; UDP-glucuronosyltransferase; UDP-glucuronyltransferase; UDPGA transferase; UDPGA-glucuronyltransferase; UDPGT; bilirubin UDP-glucuronosyltransferase; bilirubin UDPGT; bilirubin glucuronyltransferase; bilirubin monoglucuronide glucuronyltransferase; bilirubin uridine diphosphoglucuronyltransferase; ciramadol UDP-glucuronyltransferase; estriol UDP-glucuronosyltransferase; estrone UDP-glucuronosyltransferase; glucuronosyltransferase; morphine glucuronyltransferase; p-hydroxybiphenyl UDP glucuronyltransferase; p-nitrophenol UDP-glucuronosyltransferase; p-nitrophenol UDP-glucuronyltransferase; p-nitrophenylglucuronosyltransferase
EC numbers: 2.4.1.17 (glucuronosyltransferase)
Source identifiers: MetaCyc UDP-GLUCURONOSYLTRANSFERASE-RXN, ModelSEED rxn27411
MetaNetX MNXR124087
